Pathway figure: Ginsenoside Prolongs the Lifespan of C. elegans via Lipid Metabolism and Activating the Stress Response Signaling Pathway
Paper: Ginsenoside Prolongs the Lifespan of C. elegans via Lipid Metabolism and Activating the Stress Response Signaling Pathway. Xiaoxuan Yu, et al. Int J Mol Sci. 2021 Sep;22(18):9668. PMC8465798, F7
Possible Homo sapiens genes, matched automatically to the figure's text: INS, KRI1, SCAI, OST4, CP

Caption: The KEGG analysis of differentially regulated genes.
